Pathway figure: Improving the Adjuvanticity of Small Molecule Immune Potentiators Using Covalently Linked NFKB Modulators
Paper: Improving the Adjuvanticity of Small Molecule Immune Potentiators Using Covalently Linked NF-κB Modulators. Flora W. Kimani, et al. ACS Med Chem Lett. 2021 Sep 9;12(9):1441-1448. PMC8436408, F1
Possible Homo sapiens genes, matched automatically to the figure's text: TLR8, TLR7, MT-CO2

Caption: Comparing methods of small molecular immune potentiation. Traditional SMIP adjuvant NF-κB pathway. Activation of TLR7/8 with the agonist (blue) leads to downstream pro-inflammatory responses and responses associated with adaptive immunity (antigen presentation). In our work, the adjuvant contains an activation moiety and a direct modulation moiety which alters the NF-κB pathway. Activation of TLR7/8 with the dimers also results in activation of the NF-κB pathway by the adjuvant (blue), while the tethered modulators (red) inhibit specific parts of the pathway resulting in lower pro-inflammatory immune response and enhanced or unchanged adaptive immune response.
